Lipid Synthesis in Protozoan Parasites: a Comparison Between Kinetoplastids and Apicomplexans
Lipid Synthesis in Protozoan Parasites: a Comparison Between Kinetoplastids and Apicomplexans. Srinivasan Ramakrishnan, et al. Prog Lipid Res. ;52(4):10.1016/j.plipres.2013.06.003. PMC3830643, F2

A, T. gondii is shown as a representative apicomplexan parasite (pink) and intracellular pathogen capable of fatty acid and lipid salvage from the host cell (blue). This process can intersect host cell import as well as synthesis routes. B, In addition, the parasite harbors three fatty acid synthesis pathways that are localized to different cellular compartments. C, Apicoplast (green)-localized FASII pathway produces significant amounts of myristic and palmitic acid, in addition to lipoic acid relying on cytoplasmic glycolysis for precursors. E, Apicomplexan parasites also maintain an ER-associated elongase system that synthesizes very long chain monounsaturated fatty acids, subsequently using the activity of ELO-B and ELO-C. D, Apicomplexan FASI remains largely uncharacterized. Its stage-specific expression pattern and localization are not established. It is also unclear whether this megasynthase synthesizes fatty acids de novo, like the FASI of humans, or acts as an elongase for saturated fatty acids, as demonstrated for FASI of C. parvum.Major products are highlighted in red. Des, desaturase; PEP, phosphoenolpyruvate; Mal, malonate; Ac, acetate; vlcFA, very long chain fatty acids; Ac-CoA, acetyl-CoA; Mal-CoA, malonyl-CoA; ER, endoplasmic reticulum; KAS, ketoacyl-ACP synthase; KAR, ketoacyl-ACP reductase; HAD, hydroxyacyl-ACP dehydratase; EAR, enoyl-ACP reductase; ELO, elongase; KCR, ketoacyl-CoA reductase; DEH, acyl-CoA dehydratase; ECR, enoyl-CoA reductase. Other abbreviations are as in the legend of . Reproduced with minor modifications from [].

Automatic matches of the figure's words to Homo sapiens gene names (unchecked): ELOA, ELOB, ELOC, DES
